mir9-7 (ZFIN:ZDB-MIRNAG-081013-5)
GO-CAM causal activity model. Organism: Danio rerio.

Annotated activities:
- mir9-7 acts causally upstream of or within response to ethanol [direct assay: PMID 23800254]
- mir9-7 acts causally upstream of or within head development [mutant phenotype: PMID 23800254]